Redox metabolism

Organism: Toxoplasma gondii ME49
Source: Library of Apicomplexan Metabolic Pathways (LAMP)

Redox metabolism pathway of Coccidians, Toxoplasma gondii and Neospora caninum is similar to the redox metabolism pathway of Plasmodium falciparum in MPMP. This pathway shows the series of oxidation/reduction activities involved in removal of oxidative radicals such as superoxide anions, hydrogen peroxide and other toxic nucleophiles produced from different metabolic reactions. These reactive oxygen species cause oxidative damage to DNA, lipids and proteins. There are several antioxidant systems present in cells to protect them from these damages. This includes enzymes such as superoxide dismutase which reduces superoxide anion to H2O2 and catalase which reduces H2O2 to water and oxygen. The enzyme peroxiredoxin also reduces H2O2. The oxidised peroxiredoxin can be reduced back by thiols such as glutathione and thioredoxin. The glutathione system consists of glutathione and the enzymes glutathione peroxidase, glutathione reductase and glutathione S-transferase [1]. Glutathione is a tripeptide of glutamine-cysteine-glycine and synthesised de novo in two reactions steps. This glutathione synthesis is also included in this pathway. Glutathione peroxidase and glutathione S-transferase catalyse reduction of oxidative radicals by oxidising glutathione. Glutathione can be reduced back by glutathione reductase [1]. Another redox protein thioredoxin is important in reduction of ribonucleotides to deoxyribonucleotides and its partner thioredoxin reductase catalyses reduction of oxidised thioredoxin using NADPH as electron donor.

Enzymes:
- Peroxiredoxin; EC Number: 1.11.1.15; Gene id: TGME49_217890; Protein localisation: Cytosol; Localisation data source: Previous publication
- Peroxiredoxin; EC Number: 1.11.1.15; Gene id: TGME49_230410; Protein localisation: Mitochondrion; Localisation data source: Apiloc; Previous publication
- Peroxiredoxin; EC Number: 1.11.1.15; Gene id: TGME49_286630; Protein localisation: Mitochondrion; Localisation data source: Previous publication
- Peroxiredoxin; EC Number: 1.11.1.15; Gene id: TGME49_309210; Protein localisation: Cytosol; Localisation data source: Previous publication
- Catalase; EC Number: 1.11.1.6; Gene id: TGME49_232250; Protein localisation: Cytosol; Peroxisome; Localisation data source: Apiloc; Previous publication
- Glutathione peroxidase; EC Number: 1.11.1.9; Gene id: TGME49_266120; Protein localisation: Apicoplast; Localisation data source: Apiloc; Previous publication
- Glutathione peroxidase; EC Number: 1.11.1.9; Gene id: TGME49_266130; Protein localisation: Cytosol; Localisation data source: Apiloc
- Superoxide dismutase (Mn); EC Number: 1.15.1.1; Gene id: TGME49_316190; Protein localisation: Mitochondrion; Localisation data source: Apiloc
- Superoxide dismutase (Fe); EC Number: 1.15.1.1; Gene id: TGME49_316310; Protein localisation: Cytosol; Localisation data source: Previous publication
- Superoxide dismutase (Fe); EC Number: 1.15.1.1; Gene id: TGME49_316330; Protein localisation: Mitochondrion, Apicoplast; Extracellular?; Localisation data source: Apiloc; Previous publication
- Ribonucleotide reductase; EC Number: 1.17.4.1; Gene id: TGME49_207060; Protein localisation: Cytosol; Localisation data source: Previous publication
- Ribonucleotide reductase; EC Number: 1.17.4.1; Gene id: TGME49_294640; Protein localisation: Apical complex; Localisation data source: Previous publication
- Glutathione reductase; EC Number: 1.8.1.7; Gene id: TGME49_219130
- Glutathione reductase; EC Number: 1.8.1.7; Gene id: TGME49_246920; Protein localisation: Mitochondion; Localisation data source: Previous publication
- Thioredoxin reductase; EC Number: 1.8.1.9; Gene id: TGME49_309730; Protein localisation: Cytosol; Localisation data source: Previous publication
- Glutathione S-transferase; EC Number: 2.5.1.18; Gene id: TGME49_285920
- gamma-Glutamylcysteine synthetase; EC Number: 6.3.2.2; Gene id: TGME49_232590
- Glutathione synthase; EC Number: 6.3.2.3; Gene id: TGME49_226800
- Thioredxin; EC Number: none; Gene id: TGME49_216510
- Thioredxin; EC Number: none; Gene id: TGME49_225790; Protein localisation: Cytosol; Localisation data source: Previous publication
- Glutaredoxin; EC Number: none; Gene id: TGME49_227100
- Glutaredoxin; EC Number: none; Gene id: TGME49_227150
- Thioredxin; EC Number: none; Gene id: TGME49_232410; Protein localisation: Cytosol; Localisation data source: Previous publication
- Glutaredoxin; EC Number: none; Gene id: TGME49_238070; Protein localisation: Cytosol; Localisation data source: Previous publication
- Glutaredoxin; EC Number: none; Gene id: TGME49_247580; Protein localisation: Apicoplast; Localisation data source: Previous publication
- Thioredxin; EC Number: none; Gene id: TGME49_266620; Protein localisation: Extracellular; Localisation data source: Previous publication
- Glutaredoxin; EC Number: none; Gene id: TGME49_268730
- Thioredxin; EC Number: none; Gene id: TGME49_270120; Protein localisation: Mitochondrion; Localisation data source: Apiloc; Previous publication
- Thioredxin; EC Number: none; Gene id: TGME49_270140
- Glutaredoxin; EC Number: none; Gene id: TGME49_279400
- Thioredxin; EC Number: none; Gene id: TGME49_289180
- Thioredxin; EC Number: none; Gene id: TGME49_290260; Protein localisation: Cytosol; Localisation data source: Previous publication
- Thioredxin; EC Number: none; Gene id: TGME49_291810
- Thioredxin; EC Number: none; Gene id: TGME49_293870; Protein localisation: Cytosol; Localisation data source: Previous publication
- MRP and/or GSSG pumps; EC Number: none; Gene id: TGME49_305590; Protein localisation: Plasma membrane; Localisation data source: Previous publication; GO annotation
- Thioredxin; EC Number: none; Gene id: TGME49_308050
